PRICKLE1: pathway-derived functional interactions
Reactome functional interaction network. Organism: Homo sapiens.

- PRICKLE1 is acted on by [catalysis] ADRM1, DVL2, PARD6A, PSMA1, PSMA2, PSMA3, PSMA4, PSMA5, PSMA6, PSMA7, PSMB1, PSMB2, PSMB3, PSMB4, PSMB5, PSMB6, PSMB7, PSMC1, PSMC2, PSMC3, PSMC4, PSMC5, PSMC6, PSMD1, PSMD11, PSMD12, PSMD13, PSMD14, PSMD2, PSMD3, PSMD6, PSMD7, PSMD8, SEM1, SMURF1, SMURF2.
- PRICKLE1 is functionally linked, without direction, to [shared input] RPS27A, UBA52, UBB, UBC.